PPIL2: pathway-derived functional interactions
Reactome functional interaction network. Organism: Homo sapiens.

- PPIL2 acts on [catalysis, same complex, shared input] CACTIN, CASC3, CWC25, DDX41, DHX35, DHX38, DHX8, FAM32A, FAM50A, GPATCH1, MAGOH, MAGOHB, NSRP1, PPIG, PPIL4, PPWD1, PRKRIP1, PRPF18, RBM8A, SDE2, SLU7, STEEP1, SYF2, UPF3B, WDR70, YJU2.
- PPIL2 acts on [catalysis, shared input] C9ORF78, LENG1, NKAP.
- PPIL2 is acted on by [catalysis, same complex, shared input] ACIN1, ALYREF, BUD13, CDC40, CHERP, DDX39B, DDX42, DDX46, DDX5, DHX15, EFTUD2, FUS, GTF2F1, GTF2F2, HNRNPA1, HNRNPA2B1, HNRNPA3, HNRNPC, HNRNPD, HNRNPF, HNRNPH1, HNRNPH2, HNRNPK, HNRNPL, HNRNPM, HNRNPR, HNRNPU, MFAP1, MTREX, NCBP1, NCBP2, PCBP1, PCBP2, PHF5A, PNN, POLR2A, POLR2B, POLR2C, POLR2D, POLR2E, POLR2F, POLR2G, POLR2H, POLR2I, POLR2J, POLR2K, POLR2L, PQBP1, PRPF8, PTBP1, PUF60, RBM10, RBM17, RBMX, RBMX2, RNPS1, SAP18, SF3A1, SF3A2, SF3A3, SF3B1, SF3B2, SF3B3, SF3B4, SF3B5, SF3B6, SMNDC1, SNIP1, SNRNP200, SNRNP40, SNRPA1, SNRPB, SNRPB2, SNRPD1, SNRPD2, SNRPD3, SNRPE, SNRPF, SNRPG, SNRPN, SRRM1, SRRM2, SRRT, SRSF1, SRSF10, SRSF11, SRSF12, SRSF2, SRSF3, SRSF4, SRSF5, SRSF6, SRSF7, SRSF8, SRSF9, TRA2B, U2SURP, WBP11, YBX1.
- PPIL2 is acted on by [catalysis, shared input] DDX23, DHX9, IK, PRPF38A, PRPF6, SMU1, TCERG1, TXNL4A, U2AF1, U2AF1L4, U2AF2, UBL5, WBP4, ZMAT2.
- PPIL2 is acted on by [expression control] TAF1.
- PPIL2 is functionally linked, without direction, to [same complex, shared input] AQR, BCAS2, BSG, BUD31, CCDC12, CDC5L, CRNKL1, CTNNBL1, CWC15, CWC22, CWC27, DHX16, EIF4A3, GPKOW, HSPA8, ISY1, PLRG1, PPIE, PPIL1, PPIL3, PRCC, PRPF19, RBM22, RNF113A, SNW1, XAB2, ZNF830.